Pathway: lipoteichoic acid biosynthesis
Organism: Staphylococcus aureus (strain MRSA252)

Class: Cell wall biogenesis

Member: D-alanine--D-alanyl carrier protein ligase, gene dltA (SAR0894), UniProt Q6GIF6, EC 6.2.1.54
  holo-[D-alanyl-carrier protein] + D-alanine + ATP = D-alanyl-[D-alanyl-carrier protein] + AMP + diphosphate [RHEA:55132]
  Location: Cytoplasm
  Function: Catalyzes the first step in the D-alanylation of lipoteichoic acid (LTA), the activation of D-alanine and its transfer onto the D-alanyl carrier protein (Dcp) DltC. In an ATP-dependent two-step reaction, forms a high energy D-alanyl-AMP intermediate, followed by transfer of the D-alanyl residue as a thiol ester to the phosphopantheinyl prosthetic group of the Dcp. D-alanylation of LTA plays an important role in modulating the properties of the cell wall in Gram-positive bacteria, influencing the net charge of the cell wall.
  Evidence for the pathway: by sequence model
Member: D-alanyl carrier protein, gene dltC (SAR0896), UniProt Q6GIF4
  Location: Cytoplasm
  Function: Carrier protein involved in the D-alanylation of lipoteichoic acid (LTA). The loading of thioester-linked D-alanine onto DltC is catalyzed by D-alanine--D-alanyl carrier protein ligase DltA. The DltC-carried D-alanyl group is further transferred to cell membrane phosphatidylglycerol (PG) by forming an ester bond, probably catalyzed by DltD. D-alanylation of LTA plays an important role in modulating the properties of the cell wall in Gram-positive bacteria, influencing the net charge of the cell wall.
  Evidence for the pathway: by sequence model
Member: Proton-coupled antiporter flippase LtaA, gene ltaA (SAR0986), UniProt Q6GI68
  Location: Cell membrane; Multi-pass membrane protein
  Function: Proton-coupled antiporter flippase that catalyzes the translocation, from the inner to the outer leaflet of the cell membrane, of the lipid-linked disaccharide (anchor-LLD) that anchors lipoteichoic acids (LTA) to the cell membrane.
  Evidence for the pathway: by similarity
Member: Lipoteichoic acid synthase, gene ltaS (SAR0772), UniProt Q6GIS3, EC 2.7.8.-
  Location: Cell membrane; Multi-pass membrane protein. [Processed glycerol phosphate lipoteichoic acid synthase]: Secreted
  Function: Catalyzes the polymerization of lipoteichoic acid (LTA) polyglycerol phosphate, a reaction that presumably uses phosphatidylglycerol (PG) as substrate. Is required for staphylococcal growth and cell division process (By similarity).
